# voltage-dependent anion channel protein 1
KEGG ortholog K05862
Symbol: VDAC1

## Pathways
  Calcium signaling pathway (map04020)
  cGMP-PKG signaling pathway (map04022)
  Necroptosis (map04217)
  Cellular senescence (map04218)
  Neutrophil extracellular trap formation (map04613)
  NOD-like receptor signaling pathway (map04621)
  Cholesterol metabolism (map04979)
  Alzheimer disease (map05010)
  Parkinson disease (map05012)
  Amyotrophic lateral sclerosis (map05014)
  Huntington disease (map05016)
  Spinocerebellar ataxia (map05017)
  Prion disease (map05020)
  Pathways of neurodegeneration - multiple diseases (map05022)
  Shigellosis (map05131)
  Influenza A (map05164)
  Human T-cell leukemia virus 1 infection (map05166)
  Chemical carcinogenesis - reactive oxygen species (map05208)
  Diabetic cardiomyopathy (map05415)

## Functional classification
  KEGG Orthology (KO) > Brite Hierarchies > Protein families: genetic information processing > Mitochondrial biogenesis
  KEGG Orthology (KO) > Brite Hierarchies > Protein families: signaling and cellular processes > Ion channels
  Mitochondrial biogenesis > Mitochondrial protein import machinery > Outer membrane > Porin
  Ion channels > Chloride channels > Maxi chloride channel (VDAC)

## Genes in model organisms
  Homo sapiens (human): VDAC1
  Mus musculus (house mouse): Vdac1
  Rattus norvegicus (rat): Vdac1
  Danio rerio (zebrafish): vdac1

## Cross-references
  GO: 0008308
  TC: 1.B.8.1

## References
  Blachly-Dyson E et al. Cloning and functional expression in yeast of two human isoforms of the outer mitochondrial membrane channel, the voltage-dependent anion channel. J Biol Chem 268:1835-41 (1993) PMID:8420959
